Candidate Homo sapiens genes, from OCR of the figure and alias matching: TLR4, MYD88, ADAM10, TREM2, DAP, LPL, AXL, IL10

Caption: Schematic model of the interplay between triggering receptor expressed on myeloid cells 2 (TREM2) and Toll-like receptor 4 (TLR4)-induced inflammation after subarachnoid hemorrhage (SAH). The TLR4-induced inflammation suppresses the TREM2 signaling pathway to exacerbate SAH-triggered inflammatory response in microglia. After SAH onset, the activated TLR4 pathway can interfere TREM2 by inhibiting the increment of TREM2 expression and cleaving TREM2 into a secreted form.
Paper: TREM2, Driving the Microglial Polarization, Has a TLR4 Sensitivity Profile After Subarachnoid Hemorrhage. Yangchun Hu, et al. Front Cell Dev Biol. 2021;9:693342. PMC8386127, F11
Pathway figure: TREM2, Driving the Microglial Polarization, Has a TLR4 Sensitivity Profile After Subarachnoid Hemorrhage
